IL22RA2: innate immunity interactions
Curated in InnateDB. Organism: Homo sapiens.

IL22 interacts with IL22RA2 (physical association). x-ray crystallography, PMID 19193995; x-ray crystallography, PMID 19285080